STM_v1_0: Unassigned
Organism: Salmonella enterica subsp. enterica serovar Typhimurium str. LT2
20 reactions and 30 genes.

reaction | equation | compartment | EC | gene rule | PMID
Aconitate isomerase (spontaneous) | Trans-Aconitate <=> Cis-Aconitate | cytosol | 5.3.3.7 | none (spontaneous) | -
Cyanide sulfurtransferase | Hydrogen cyanide + Thiosulfate => H+ + Sulfite + Thiocyanate | cytosol | 2.8.1.1 | glpE | -
DsbA protein reoxidation reaction (aerobic) | Periplasmic protein disulfide isomerase I (reduced) [periplasm] + Ubiquinone-8 [cytosol] => Periplasmic protein disulfide isomerase I (oxidized) [periplasm] + Ubiquinol-8 [cytosol] | several | - | dsbA and dsbB | -
DsbA protein reoxidation reaction (anaerobic) | Periplasmic protein disulfide isomerase I (reduced) [periplasm] + Menaquinone 8 [cytosol] => Periplasmic protein disulfide isomerase I (oxidized) [periplasm] + Menaquinol 8 [cytosol] | several | - | dsbA and dsbB | -
DsbC:glutathione thiotransferase | Protein disulfide isomerase II (oxidized) + 2 Reduced glutathione => Protein disulfide isomerase II (reduced) + Oxidized glutathione | periplasm | - | dsbC | -
DsbD reductase | Fused thiol:disulfide interchange protein (oxidized) + Reduced thioredoxin => Fused thiol:disulfide interchange protein (reduced) + Oxidized thioredoxin | cytosol | - | (dsbD and trxA) or (dsbD and trxC) | -
DsbG:glutathione thiotransferase | Periplasmic disulfide isomerase/thiol-disulphide oxidase (oxidized) + 2 Reduced glutathione => Periplasmic disulfide isomerase/thiol-disulphide oxidase (reduced) + Oxidized glutathione | periplasm | - | dsbG | -
Flavodoxin reductase (NADPH) | Flavodoxin (oxidized) - obsolete + H+ + NADPH => Flavodoxin (reduced) - obsolete + NADP+ | cytosol | 1.19.1.1 | (fldA and fpr) or (fldB and fpr) | -
Glutaredoxin reductase | Glutaredoxin (oxidized) + 2 Reduced glutathione => Glutaredoxin (reduced) + Oxidized glutathione | cytosol | 1.8.4.2 | grxC or grxA or ydhD or grxB | -
HCO3 equilibration reaction | CO2 + H2O <=> H+ + Bicarbonate | cytosol | 4.2.1.1 | yadF | -
Oxamate transcarbamoylase | Oxalureate + Phosphate => Carbamoyl phosphate + Oxamate | cytosol | 2.1.3.5 | - | -
Carbamate kinase | ATP + CO2 + Ammonium <=> ADP + Carbamoyl phosphate + 2 H+ | cytosol | 2.7.2.2 | arcC or STM4466 | -
Hydrogen peroxide reductase (thioredoxin) | Hydrogen peroxide + Reduced thioredoxin => 2 H2O + Oxidized thioredoxin | cytosol | 1.11.1.15, 1.11.1.16 | ((ahpF and ahpC) or (ahpF and STM0402)) and (trxC or trxA) | -
Selenophosphate synthase | ATP + H2O + Selenide => AMP + Phosphate + Selenophosphate | cytosol | 2.7.9.3 | selD | -
Uricase | 2 H2O + O2 + Urate => Allantoin + CO2 + Hydrogen peroxide | cytosol | 1.7.3.3 | - | -
Superoxide dismutase | 2 H+ + 2 Superoxide anion => Hydrogen peroxide + O2 | cytosol | 1.15.1.1 | sodA or sodB | - Closed in the default model.
Superoxide dismutase | 2 H+ + 2 Superoxide anion => Hydrogen peroxide + O2 | periplasm | 1.15.1.1 | sodC or sodC | - Closed in the default model.
Catalase | 2 Hydrogen peroxide => 2 H2O + O2 | cytosol | 1.11.1.21, 1.11.1.6 | katE or katG or STM1731 | - Closed in the default model.
Apolipoprotein N acyltransferase phosphatidylethanolamine periplasm | Braun apolipoprotein + Phosphatidylethanolamine (dihexadecanoyl, n-C16:0) => 2-Acyl-sn-glycero-3-phosphoethanolamine (n-C16:0) + Lipoprotein | periplasm | - | lnt and lpp | -
Apolipoprotein N acyltransferase phosphatidylglycerol periplasm | Braun apolipoprotein + Phosphatidylglycerol (dihexadecanoyl, n-C16:0) => 2-Acyl-sn-glycero-3-phosphoglycerol (n-C16:0) + Lipoprotein | periplasm | - | lnt and lpp | -

Genes: glpE, dsbA, dsbB, dsbC, dsbD, trxA, trxC, dsbG, fldA, fpr, fldB, grxC, grxA, ydhD, grxB, yadF, ahpF, ahpC, STM0402, selD, sodA, sodB, sodC, arcC, STM4466, katE, katG, STM1731, lnt, lpp